mitochondrial tRNA modification (GO:0070900 ) (leucine)
Organism: Schizosaccharomyces pombe, Schizosaccharomyces pombe 972h-
Type: Gene Ontology causal activity model

Activities in causal order:
1. ATP:3'-cytidine-cytidine-tRNA adenylyltransferase activity, enabled by cca2 [GO_REF:0000033, PMID 30528393]
   occurs in: mitochondrial matrix [GO_REF:0000111]
   part of: mitochondrial tRNA 3'-end processing [GO_REF:0000033, PMID 30528393]
   provides input for step 4 (slm3 tRNA-uridine 2-sulfurtransferase activity) [GO_REF:0000033, PMID 30528393]
2. GTPase activity, enabled by mss1 [GO_REF:0000002]
   occurs in: mitochondrial matrix [GO_REF:0000111]
   part of: mitochondrial tRNA wobble uridine modification [GO_REF:0000024]
   directly positively regulates (+) step 5 (ips1 tRNA 5-taurinomethyluridine synthase activity)
3. cysteine desulfurase activity, enabled by nfs1 [GO_REF:0000024, GO_REF:0000033]
   occurs in: mitochondrial matrix [GO_REF:0000024]
   part of: mitochondrial tRNA wobble position uridine thiolation [GO_REF:0000111]
   provides input for step 4 (slm3 tRNA-uridine 2-sulfurtransferase activity) [GO_REF:0000024, GO_REF:0000033]
4. tRNA-uridine 2-sulfurtransferase activity, enabled by slm3 [GO_REF:0000051]
   occurs in: mitochondrial matrix [GO_REF:0000111]
   part of: mitochondrial tRNA wobble position uridine thiolation [GO_REF:0000024]
   provides input for step 5 (ips1 tRNA 5-taurinomethyluridine synthase activity) [GO_REF:0000051]
5. tRNA 5-taurinomethyluridine synthase activity, enabled by ips1 [GO_REF:0000024]
   occurs in: mitochondrial matrix [GO_REF:0000036]
   part of: mitochondrial tRNA wobble uridine modification [GO_REF:0000033]
   is constitutively upstream of step 6 (SPAC4G8.09 leucine-tRNA ligase activity) [GO_REF:0000003]
6. leucine-tRNA ligase activity, enabled by SPAC4G8.09 [GO_REF:0000033]
   input: SPMITTRNALEU.01; SPMITTRNALEU.02; L-leucine zwitterion (located in mitochondrial matrix) [GO_REF:0000033]
   occurs in: mitochondrial matrix [GO_REF:0000111]
   part of: tRNA aminoacylation for protein translation [GO_REF:0000033]
   provides input for step 7 (tuf1 protein-macromolecule adaptor activity) [GO_REF:0000033]
7. protein-macromolecule adaptor activity, enabled by tuf1 [PMID  28132884]
   input: alpha-aminoacyl-tRNA; mitochondrial small ribosomal subunit
   occurs in: mitochondrial matrix [GO_REF:0000024]
   part of: mitochondrial translational elongation [GO_REF:0000033, PMID 15695360]

Gene products: SPAC4G8.09, SPMITTRNALEU.01, SPMITTRNALEU.02, cca2, ips1, mss1, nfs1, slm3, tuf1